Sincalide
Homo sapiens, Comparative Toxicogenomics Database, MeSH D012844

Interactions in context:
- ABCC2 protein affects the export of Sincalide (PMID 15665139, 16046661)
- [icariin results in decreased activity of SLCO1B3 protein] which results in decreased uptake of Sincalide (PMID 24265111)
- SLCO1B3 protein affects the import of Sincalide (PMID 16046661)
- SLCO1B3 protein affects the uptake of Sincalide (PMID 15665139)
